Pathway figure: Model for FKBP38-mediated regulation of Shh signaling
Paper: Role of the ANKMY2-FKBP38 Axis in Regulation of the Sonic Hedgehog (Shh) Signaling Pathway. Shotaro Saita, et al. J Biol Chem. 2014 Sep 12;289(37):25639-25654. PMC4162168, F10
Automatic matches of the figure's words to Homo sapiens gene names (unchecked): ANKMY2, SHH, FKBP8

Caption: Model for FKBP38-mediated regulation of Shh signaling. FKBP38 regulates Shh signaling by suppression of ANKMY2 function. Loss of FKBP38 results in the activation of ANKMY2 and enhanced Shh signaling, leading to aberrant neural tube development.
